Organism: Homo sapiens
Source: CORUM
Cell line: prostate cancer cell line M12
Purification: coimmunoprecipitation
Reference: PMID 15225550

Subunits (2):
- EGR1 (early growth response 1): Early growth response protein 1
- EP300 (EP300 lysine acetyltransferase): Histone acetyltransferase p300

Complex: EGR-EP300 complex
The results show that the interactions between p300/CBPand Egr1 can lead to complex feedback loops and toinhibition of Egr1 activities under specific conditions.
Functions: DNA-templated transcription
